Sulpiride
Danio rerio, Comparative Toxicogenomics Database, MeSH D013469

Interactions in context:
- Sulpiride inhibits the reaction [N-ethylpentylone results in increased expression of FOSAB mRNA] (PMID 33667508)
- Sulpiride inhibits the reaction [N-ethylpentylone results in increased expression of TH mRNA] (PMID 33667508)
- Sulpiride inhibits the reaction [N-ethylpentylone results in increased expression of TH2 mRNA] (PMID 33667508)

Effects on cell and tissue processes:
- Sulpiride affects the reaction [N-ethylpentylone affects regulation of heart rate], in Heart (PMID 33667508)
